caspase-9 (EC 3.4.22.62): catalytic mechanism

Caspase-9 from Homo sapiens is a cysteine dependent aspartate specific protease. When activated, it will cleave the Caspase-3 peptide bond between Asp 175 and Ser 176. On existence as a monomer, Caspase-9 is inactive, but on dimerizing which is a result of the release of cytochrome c from the mitochondria cleaving procaspase-9 it becomes active, or it can be activated by making a complex with APAF1. It is involved in the process of apoptosis (programmed cell death) which is a central role in the development and homeostasis of an organism and Caspase-9 is linked to the normal development of the central nervous system.
Reference protein: E3 ubiquitin-protein ligase XIAP, XIAP (P98170) of Homo sapiens (Human); Caspase-9, CASP9 (P55211) of Homo sapiens (Human)
Reaction: water (CHEBI:15377) + dipeptide (CHEBI:46761) => 2 L-alpha-amino acid (CHEBI:15705)

Catalytic residues:
- Cys287 (Cys287 in PDB 1nw9 chain B, CATH 3.40.50.1460), main-N: electrostatic stabiliser
- Gly238 (Gly238 in PDB 1nw9 chain B, CATH 3.40.50.1460), main-N: electrostatic stabiliser
- His237 (His237 in PDB 1nw9 chain B, CATH 3.40.50.1460): proton acceptor, proton donor
- Cys287 (Cys287 in PDB 1nw9 chain B, CATH 3.40.50.1460): nucleofuge, nucleophile, proton acceptor, proton donor
- Arg178 (Arg178 in PDB 1nw9 chain B, CATH 3.40.50.1460), main-C: electrostatic stabiliser

Mechanism proposal 1 (rating 3 of 3): The backbone NH's of Cys 287 and Gly 238 form the oxyanion hole, and activate the scissile carbonyl bond for nucleophilic attack. His 237 is made more basic through hydrogen bonding with the oxygen atom from the backbone of Arg 178. His 237 deprotonates Cys 285 side chain, activating it so the S atom nucleophilically attacks the carbonyl, forming a negatively charged, tetrahedral intermediate. The intermediate is stabilised by hydrogen bonding to the residues forming the oxyanion hole. The carbonyl is reformed, and the leaving group amine is protonated by the previously protonated His 237. His 237 then activates a water molecule for nucleophilic attack on the carbonyl by deprotonating it. The negatively charged, tetrahedral intermediate is again stabilised by the oxyanion hole. The carbonyl is again reformed, and the protonated His 237 donates a proton to the leaving group Cys 285.
Step 1. His237 deprotonates Cys287, activating it to so it can nucleophilically attack the carbon of the carbonyl which produces the oxyanion intermediate.
Step 2. The oxyanion initiates an elimination which results in the cleavage of the peptide bond. His237 then donates a proton to the amino group of the N-terminal product preventing reformation of the peptide bond.
Step 3. His237 deprotonates a water, activating it so that it can attack the carbon of the thioester bond in a nucleophilic addition.
Step 4. The oxyanion initiates an elimination which results in the cleavage of the thioester bond. Cys287 now accepts a proton from His237 which returns the enzyme to its native state.
Chemical components: bimolecular nucleophilic addition, overall product formed, native state of enzyme regenerated, unimolecular elimination by the conjugate base, intermediate collapse, overall reactant used, intermediate formation, proton transfer
References: Prediction of the tertiary structure of a caspase-9/inhibitor complex (PMID:10745077); Catalytic properties of the caspases (PMID:10578173)
